Pathway figure: Thumbnail image of MAPK signalling pathway
Paper: Pancreatic Acinar Cells Employ miRNAs as Mediators of Intercellular Communication to Participate in the Regulation of Pancreatitis-Associated Macrophage Activation. Yong Zhao, et al. Mediators Inflamm. 2016;2016:6340457. PMC4980583, F5
Possible Homo sapiens genes, matched automatically to the figure's text: MPI, SRF, FLNA, TNF, DAXX, MAX, NLK, MIR668, TAB2, TRAF6, MIR761
Possible Mus musculus genes, matched automatically to the figure's text: Mpi, ba, Srf, Flna, cy, Tnf, Fasl, Daxx, Max, Nlk, Tab2, Traf6

Caption: Thumbnail image of MAPK signalling pathway. The genes labelled red were genes that were regulated by differentially expressed miRNA. The miRNAs labelled red were the upregulated miRNAs, and the miRNAs labelled green were the downregulated miRNAs.
